One subsystem of Chang2010_Reduced_Kidney_FBA (BioModels MODEL1011080004), a genome-scale metabolic model of Homo sapiens: 7 reactions and 3 genes.

reaction | equation | compartment | EC | gene rule | PMID
inositoloxygenase | myo-Inositol + O2 → D-Glucuronate + H2O + H+ | cytoplasm | 1.13.99.1 | MIOX | -
phosphatidylinositol-4,5-bisphosphate5-phosphatase,nuclear | H2O + phosphatidylinositol 4,5-bisphosphate (Homo sapiens) → 1-Phosphatidyl-1D-myo-inositol 4-phosphate (Homo sapiens) + Phosphate | nucleus | - | - | -
phosphatidylinositol-4-phosphate4-phosphatase,nuclear | H2O + 1-Phosphatidyl-1D-myo-inositol 4-phosphate (Homo sapiens) → phosphatidylinositol (homo sapiens) + Phosphate | nucleus | - | - | -
phosphatidylinositol-4,5-bisphosphate5-phosphatase | H2O + phosphatidylinositol 4,5-bisphosphate (Homo sapiens) → 1-Phosphatidyl-1D-myo-inositol 4-phosphate (Homo sapiens) + Phosphate | cytoplasm | - | (OCRL) or (OCRL) | -
phosphatidylinositol-4-phosphate4-phosphatase | H2O + 1-Phosphatidyl-1D-myo-inositol 4-phosphate (Homo sapiens) → phosphatidylinositol (homo sapiens) + Phosphate | cytoplasm | - | - | -
phosphatidylinositol-5-phosphate4-kinase | ATP + 1-Phosphatidyl-1D-myo-inositol 5-phosphate (Homo sapiens) → ADP + H+ + phosphatidylinositol 4,5-bisphosphate (Homo sapiens) | cytoplasm | - | PI4KA | -
phosphatidylinositol-4,5-bisphosphate4-phosphatase | H2O + phosphatidylinositol 4,5-bisphosphate (Homo sapiens) → 1-Phosphatidyl-1D-myo-inositol 5-phosphate (Homo sapiens) + Phosphate | cytoplasm | - | - | -

Genes: OCRL, PI4KA, MIOX

Subsystem: Inositol Phosphate Metabolism